Organism: Mus musculus
Source: MitoCarta3.0 (Rath et al. 2021, PMID:33174596)

Members (4):
- Amt (aminomethyltransferase): (matrix)
- Dld (dihydrolipoamide dehydrogenase): (matrix)
- Gcsh: (matrix)
- Gldc (glycine decarboxylase): (matrix)

Mitochondrial pathway: Glycine cleavage system
Parent terms: is a Amino acid metabolism
